Target family: A22: Presenilin
Class: enzyme

Members:
- presenilin 1: PSEN1 (presenilin 1)
- presenilin 2: PSEN2 (presenilin 2)